cupric chloride
Ruditapes philippinarum, Comparative Toxicogenomics Database, MeSH C029892

Cupric chloride results in increased expression of mRNA:
- GSTS1, GSTS2, GSTS3 (PMID 22261036)

Cupric chloride affects the expression of mRNA:
- GSTM.1, GSTO2 (PMID 22261036)
